C1a-C4a:*-O4a:C1z-C1z
KEGG reaction class RC03242 (atom-type changes at the reaction centre, the different atoms and the matched atoms)

## Substrate-product pairs
- Terpendole E / Terpendole G
- Echinocystic acid / Quillaic acid
- Paspaline / Paspaline B

## Reactions
- Terpendole E <=> Terpendole G (R10405)
- Echinocystic acid <=> Quillaic acid (R13150)
- Paspaline + 2 NADPH + 2 H+ + 2 Oxygen <=> Paspaline B + 2 NADP+ + 3 H2O (R10371)

## Pathways
- Indole diterpene alkaloid biosynthesis (rn00403)
- Biosynthesis of various plant secondary metabolites (rn00999)
- Metabolic pathways (rn01100)
- Biosynthesis of secondary metabolites (rn01110)

## Orthologs
- cytochrome P450 monooxygenase [EC:1.14.13.-] (K18388)
- cytochrome P450 monooxygenase [EC:1.14.13.-] (K18392)
- echinocystic acid C23-oxidase (K26482)
